C1x-C1y:*-O1a:C1x+C1x-C1x+C1x; C1x-C1y:*-O1a:C1x+C1x-C1x+C1x
KEGG reaction class RC02629 (atom-type changes at the reaction centre, the different atoms and the matched atoms)

## Substrate-product pairs
- beta-Carotene / Zeaxanthin

## Reactions
- beta-Carotene + 4 Reduced ferredoxin + 2 H+ + 2 Oxygen <=> Zeaxanthin + 4 Oxidized ferredoxin + 2 H2O (R09747)

## Orthologs
- beta-carotene 3-hydroxylase [EC:1.14.15.24] (K15746)
- beta-carotene 3-hydroxylase [EC:1.14.15.24] (K22492)
